Glycan: (Gal)4 (LAraf)4
KEGG glycan G05780

## Properties
* Mass: 1195
* Composition: (Gal)4 (LAraf)4

## Cross-references
* CCSD
* GlyTouCan: G31832SN
* JCGGDB: JCGG-STR011917
